L-arginine biosynthesis in Clostridium botulinum (strain Eklund 17B / Type B)

Class: Amino-acid biosynthesis

Regulator: Arginine repressor, gene argR (CLL_A2398), UniProt B2TRM1
  Location: Cytoplasm
  Function: Regulates arginine biosynthesis genes.

Sub-pathway: N(2)-acetyl-L-ornithine from L-glutamate
Step 3 of 4: N-acetyl-gamma-glutamyl-phosphate reductase, gene argC (CLL_A3116), UniProt B2TQ25, EC 1.2.1.38
  N-acetyl-L-glutamate 5-semialdehyde + phosphate + NADP(+) = N-acetyl-L-glutamyl 5-phosphate + NADPH + H(+) [RHEA:21588]
  Location: Cytoplasm
  Evidence for the pathway: by sequence model

Sub-pathway: carbamoyl phosphate from bicarbonate
Step 1 of 1: Carbamoyl phosphate synthase large chain, gene carB (CLL_A0071), UniProt B2THH3, EC 6.3.4.16, 6.3.5.5
  hydrogencarbonate + L-glutamine + 2 ATP + H2O = carbamoyl phosphate + L-glutamate + 2 ADP + phosphate + 2 H(+) [RHEA:18633]
  hydrogencarbonate + NH4(+) + 2 ATP = carbamoyl phosphate + 2 ADP + phosphate + 2 H(+) [RHEA:18029]
  Cofactors: Mg(2+), Mn(2+)
  Function: Large subunit of the glutamine-dependent carbamoyl phosphate synthetase (CPSase). CPSase catalyzes the formation of carbamoyl phosphate from the ammonia moiety of glutamine, carbonate, and phosphate donated by ATP, constituting the first step of 2 biosynthetic pathways, one leading to arginine and/or urea and the other to pyrimidine nucleotides. The large subunit (synthetase) binds the substrates ammonia (free or transferred from glutamine from the small subunit), hydrogencarbonate and ATP and carries out an ATP-coupled ligase reaction, activating hydrogencarbonate by forming carboxy phosphate which reacts with ammonia to form carbamoyl phosphate.
  Evidence for the pathway: by sequence model

Sub-pathway: L-arginine from L-ornithine and carbamoyl phosphate
Step 2 of 3: Argininosuccinate synthase, gene argG (CLL_A3114), UniProt B2TQ23, EC 6.3.4.5
  L-citrulline + L-aspartate + ATP = 2-(N(omega)-L-arginino)succinate + AMP + diphosphate + H(+) [RHEA:10932]
  Location: Cytoplasm
  Evidence for the pathway: by sequence model
Step 3 of 3: Argininosuccinate lyase, gene argH (CLL_A3115), UniProt B2TQ24, EC 4.3.2.1
  2-(N(omega)-L-arginino)succinate = fumarate + L-arginine [RHEA:24020]
  Location: Cytoplasm
  Evidence for the pathway: by sequence model
